Type: synthetic organic

Targets:
1. Glucocorticoid receptor [NR3C1] (antagonist, selective; pIC50 7.6; human; PMID 12781198)
2. Mineralocorticoid receptor [NR3C2] (antagonist, selective; pIC50 6.3; human; PMID 12781198)
3. Progesterone receptor [PGR] (antagonist, selective; pKi 7.7; human; PMID 8627601)

Ligand: onapristone